MAGI1
Type: protein
Organism: Homo sapiens
Identifier: Q96QZ7
Protein name: Membrane-associated guanylate kinase, WW and PDZ domain-containing protein 1

Curated causal relations that act on it:
RPS6KA1 (Ribosomal protein S6 kinase alpha-1) up-regulates the activity of MAGI1 by phosphorylation at Ser741 (QPLERKDsQNSSQHS).
  Evidence (PMID 30944250; Homo sapiens, HUVEC cell; done): We report herein that p90RSK associates with MAGI1 in ECs and executes 2 independently regulated PTMs of MAGI1: S741 phosphorylation and K931 deSUMOylation. MAGI1-S741 phosphorylation is vital for Rap1 activation.